fatty acid oxidation (myristate) (PW001021)

Organism: Escherichia coli K-12 MG1655
Source: ECMDB

Reactions of these enzymes among the pathway's metabolites
1. 3-Oxotetradecanoyl-CoA + Coenzyme A => Acetyl-CoA + Palmityl-CoA; enzyme: 3-ketoacyl-CoA thiolase (fadA), 3-ketoacyl-CoA thiolase_ (fadI)

Proteins
3-ketoacyl-CoA thiolase (fadA, b3845, P21151); 3-ketoacyl-CoA thiolase_ (fadI, b2342, P76503); Fatty acid oxidation complex subunit alpha_ (fadJ, b2341, P77399); Probable enoyl-CoA hydratase paaF (paaF, b1393, P76082); Short-chain-fatty-acid--CoA ligase (fadK, b1701, P38135)

Metabolites
(2E)-Tetradecenoyl-CoA; (S)-3-Hydroxytetradecanoyl-CoA; 3-Oxotetradecanoyl-CoA; Acetyl-CoA; Adenosine monophosphate; Adenosine triphosphate; Coenzyme A; Hydrogen ion; Myristic acid; NAD; NADH; Palmityl-CoA; Tetradecanoyl-CoA; Water